11beta-hydroxyandrost-4-ene-3,17-dione (Homo sapiens): relations recorded in Recon X
The pairs below are inferred automatically from reactions and complexes. Any citations are for those, not for the pair itself.

11beta-hydroxyandrost-4-ene-3,17-dione is produced from cortisol [PMID 10049998].